Organism: Homo sapiens

Complexes listed under this subunit:
SNARE complex: STX16, STX7, YKT6, GOSR1, VAMP7, SNAP25, STX4, BNIP1, [this subunit], STX3, DOC2B, STXBP2, VAMP3, CPLX2, SCAMP5, VTI1A, VAMP8, BET1L [Compleat; PMID 19234194, 15133481, 15215310, 15272311, 12773094]

Subunit: STX5